MNXR169031: reaction in the MetaNetX namespace

Reaction: oxidized [electron-transfer flavoprotein] (MNXM1090203) + dodecanoyl-CoA (MNXM1092909) = reduced [electron-transfer flavoprotein] (MNXM1090204) + (2E)-dodecenoyl-CoA (MNXM1104661)
Not balanced or not checked.
Compounds:
- oxidized [electron-transfer flavoprotein] (MNXM1090203; rheaG:10685)
- dodecanoyl-CoA (MNXM1092909; chebi:57375), C33H54N7O17P3S, charge -4, SMILES CCCCCCCCCCCC(=O)SCCNC(=O)CCNC(=O)[C@H](O)C(C)(C)COP(=O)([O-])OP(=O)([O-])OC[C@H]1O[C@@H](N2C=NC3=C2N=CN=C3N)[C@H](O)[C@@H]1OP(=O)([O-])[O-]
- reduced [electron-transfer flavoprotein] (MNXM1090204; rheaG:10686)
- (2E)-dodecenoyl-CoA (MNXM1104661; chebi:57330), C33H52N7O17P3S, charge -4, SMILES CCCCCCCCC/C=C/C(=O)SCCNC(=O)CCNC(=O)[C@H](O)C(C)(C)COP(=O)([O-])OP(=O)([O-])OC[C@H]1O[C@@H](N2C=NC3=C2N=CN=C3N)[C@H](O)[C@@H]1OP(=O)([O-])[O-]

The same reaction in each source database:
- Rhea 47296: dodecanoyl-CoA + oxidized [electron-transfer flavoprotein] + H(+) = (2E)-dodecenoyl-CoA + reduced [electron-transfer flavoprotein]
